dTDP-4-O-demethyl-β-L-noviose biosynthesis

3 reactions in ModelSEED biochemistry, ordered through shared intermediates.

1. dTTP:alpha-D-glucose-1-phosphate thymidylyltransferase (rxn01675): H+ + Glucose-1-phosphate + TTP <=> PPi + dTDPglucose. EC 2.7.7.24; dG'0 0.2 +/- 0.0 kcal/mol (openTECR)
2. dTDPglucose 4,6-hydro-lyase (rxn01997): dTDPglucose => H2O + dTDP-4-oxo-6-deoxy-D-glucose. EC 4.2.1.46; dG'0 -9.4 +/- 0.8 kcal/mol (eQuilibrator)
3. unnamed reaction (rxn40253): NADH + H+ + dTDP-4-oxo-5-C-methyl-L-rhamnose <=> NAD + dTDP-5-dimethyl-L-lyxose. dG'0 -2.2 +/- 0.4 kcal/mol (eQuilibrator)

Classes: dTDP-sugar Biosynthesis; Sugar Nucleotide Biosynthesis; Sugar Biosynthesis; Carbohydrate Biosynthesis; Antibiotic Biosynthesis; Secondary Metabolite Biosynthesis

Contained in: novobiocin biosynthesis

Contains: dTDP-L-rhamnose biosynthesis